flavonol 3-O-beta-D-glucoside (Homo sapiens): relations recorded in HumanCyc
These relations were computed from reaction records, so a cited paper may support only one of the underlying steps.

flavonol 3-O-beta-D-glucoside is used to produce D-glucopyranose [PMID 12594539]; hydroxyflavan [PMID 12594539].